Organism: Bacillus subtilis subsp. subtilis str. 168
Source: Abasy Atlas

Repressed targets (42):
- mccB (BSU27250), cystathionine gamma-lyase and homocysteine gamma-lyase for reverse transsulfuration pathway: weak evidence
- ygaN (BSU08870), hypothetical protein: weak evidence
- moxC (BSU29310), monooxygenase (S-alkyl substrates): weak evidence
- ytnM (BSU29280), hypothetical protein: weak evidence
- ytnL (BSU29290), hydrolase YtnL: weak evidence
- yetJ (BSU07200), hypothetical protein: weak evidence
- ytlI (BSU29400), LysR family transcriptional regulator: weak evidence
- sat (BSU15590), sulfate adenylyltransferase: weak evidence
- sirB (BSU15620), sirohydrochlorin ferrochelatase: weak evidence
- sirC (BSU15630), precorrin-2 dehydrogenase: weak evidence
- ytmO (BSU29330), hypothetical protein: weak evidence
- tcyN (BSU29340), L-cystine import ATP-binding protein TcyN: weak evidence
- cysP (BSU15580), sulfate permease CysP: weak evidence
- yrrT (BSU27280), methyltransferase: weak evidence
- yxeP (BSU39470), hydrolase YxeP: weak evidence
- yxeQ (BSU39460), hypothetical protein: weak evidence
- tcyJ (BSU29380), L-cystine-binding protein TcyJ: weak evidence
- tcyK (BSU29370), L-cystine-binding protein TcyK: weak evidence
- tcyL (BSU29360), L-cystine transport system permease protein TcyL: weak evidence
- tcyM (BSU29350), L-cystine transport system permease protein TcyM: weak evidence
- cysK (BSU00730), cysteine synthase: weak evidence
- ribR (BSU29300), FMN-riboswitch-binding activator of rib genes: weak evidence
- cysC (BSU15600), adenylyl-sulfate kinase: weak evidence
- tcyP (BSU09130), L-cystine uptake protein TcyP: weak evidence
- ssuA (BSU08840), aliphatic sulfonates-binding protein: weak evidence
- yxeK (BSU39520), monooxygenase YxeK: weak evidence
- yxeL (BSU39510), N-acetyltransferase YxeL: weak evidence
- yxeM (BSU39500), amino acid-binding protein YxeM: weak evidence
- yxeN (BSU39490), amino acid permease protein YxeN: weak evidence
- yxeO (BSU39480), amino acid import ATP-binding protein YxeO: weak evidence
- ssuD (BSU08860), alkanesulfonate monooxygenase: weak evidence
- cysH (BSU15570), phosphoadenosine phosphosulfate reductase: weak evidence
- ydbM (BSU04520), acyl-CoA dehydrogenase YdbM: weak evidence
- ssuC (BSU08850), aliphatic sulfonates transport permease protein SsuC: weak evidence
- ssuB (BSU08830), aliphatic sulfonates import ATP-binding protein SsuB: weak evidence
- mccA (BSU27260), O-acetylserine dependent cystathionine beta-synthase: weak evidence
- sumT (BSU15610), uroporphyrinogen-iii C-methyltransferase: weak evidence
- yrhC (BSU27240), hypothetical protein: weak evidence
- mtnN (BSU27270), methylthioadenosine / S-adenosylhomocysteine nucleosidase: weak evidence
- yezD (BSU07190), hypothetical protein: weak evidence
- ytnI (BSU29320), glutaredoxin YtnI: weak evidence
- ytmI (BSU29390), N-acetyltransferase YtmI: weak evidence

Regulon: cymR regulon
Regulator gene: BSU27520, transcriptional regulator of cysteine biosynthesis
